Organism: Clostridium botulinum (strain Okra / Type B1)

Sub-pathway: malonyl-CoA from acetyl-CoA
Step 1 of 1: Acetyl-coenzyme A carboxylase carboxyl transferase subunit beta, gene accD (CLD_0891), UniProt B1IH48, EC 2.1.3.15
  N(6)-carboxybiotinyl-L-lysyl-[protein] + acetyl-CoA = N(6)-biotinyl-L-lysyl-[protein] + malonyl-CoA [RHEA:54728]
  Cofactors: Zn(2+)
  Location: Cytoplasm
  Function: Component of the acetyl coenzyme A carboxylase (ACC) complex. Biotin carboxylase (BC) catalyzes the carboxylation of biotin on its carrier protein (BCCP) and then the CO(2) group is transferred by the transcarboxylase to acetyl-CoA to form malonyl-CoA.
  Evidence for the pathway: by sequence model

Pathway: malonyl-CoA biosynthesis (lipid metabolism) in Clostridium botulinum (strain Okra / Type B1).
